A pathway in Bos taurus.

Interactions (the order is not curated; it follows the arrows of the diagram):
1. IL5RA {P} leads to PIK3R1 {P} (dashed line; IL-5 stimulation causes the activation of PI3K in eosinophils.)
2. IL5RA leads to JAK2 {P} (IL-5 stimulation leads to binding of JAK2 with the IL5 receptor alpha subunit in eosinophils.)
3. IL5RA leads to JAK1 {P}
4. JAK2 {P} leads to JAK2 {P}
5. JAK2 {P} leads to STAT1 {P} (dashed line)
6. JAK2 {P} leads to STAT5A {P} (dashed line)
7. STAT5A {P} leads to STAT5B {P}
8. STAT5B {P} leads to STAT5A (dashed line; IL-5 stimulation leads to activation and translocation of STAT5A from the cytoplasm to the nucleus in eosinophil- differentiated cell line AML14.3D10.)
9. CSF2RB {Ub} leads to JAK1 {P} (IL-5 stimulation leads to activation of constitutively associated JAK1 and GM-CSF/IL-3/IL-5 receptor common beta chain in TF-h5R alpha cells.)
10. CSF2RB {Ub} leads to STAT3 {P} (dashed line; Binding of IL-5 to receptor stimulates STAT3 activation.Cytoplasmic proline-rich region of IL-5Rα and the box1 region of the βc subunit are essential for STAT3 activation.)
11. CSF2RB {P} leads to PTPN11 {P} + SYK {P}
12. CSF2RB {P} leads to BTK {P} (dashed line; IL-5 stimulation induces activation of BTK in Y16 cells.)
13. PTPN11 {P} leads to GRB2 (IL-5 stimulation leads to tyrosine phosphorylation of SHP-2 and subsequent association with Grb2 through its SH2 domain in eosinophils.)
14. GRB2 leads to SOS1
15. GRB2 leads to SHC1 {P}
16. SOS1 leads to HRAS {GTP}
17. HRAS {GTP} leads to RAF1 {P} (IL-5 stimulation leads to activation and association of H-Ras with Raf-1 in eosinophils.)
18. RAF1 {P} leads to MAP2K1 (dashed line; Activation of RAF induces the phosphorylation and activation of MEKs)
19. PIK3CG leads to AKT1 {P} (dashed line)
20. AKT1 {P} leads to GSK3A {P} + FOXO3 {P} (dashed line)
21. AKT1 {P} leads to MAPT (dashed line)
22. AKT1 {P} leads to GSK3B {P} (dashed line)
23. MAPT leads to RPS6KA1 {P} (dashed line)
24. SPRED1 inhibits RAF1 {P} (SPRED-1 interacts with RAF-1 and inhibits it in Y-16 cells.)
25. MAP2K2 {P} leads to MAPK1 {P} (dashed line; Raf-1 on activation regulates ERKs through activation of MEKs. ERK is a positive regulator of c-fos induction.)
26. MAPK3 {P} leads to ELK1 {P} (dashed line)
27. MAPK3 {P} leads to JUN {P} (dashed line)
28. MAPK3 {P} leads to Ras-MAPK cascade dependent (dashed line; Raf-1 on activation regulates ERKs through activation of MEKs. ERK is a positive regulator of c-fos induction.)
29. RPS6KB2 leads to RPS6 (dashed line)
30. RPS6 leads to AKT dependent (dashed line)
31. STAT5B -> MYC RNA (transcription/translation) (IL5 activation induces JAK2 mediated induction of MYC in he)
32. STAT5B -> FOS RNA (transcription/translation) (IL-5 stimulation leads to upregulation of PIM-1 through JAK/STAT pathway in eosinophils.)
33. gene expression -> BCL2 RNA (transcription/translation) (IL5 activation induces BCL2 expression in eosinophils.)
34. gene expression -> FOS RNA (transcription/translation) (IL5 activation induces upregulation of FOS expression through the ras/MAPK pathway in human airway smooth muscle cells.)
35. gene expression -> JUN RNA (transcription/translation) (IL5 activation induces JUN expression through the ras/MAPK pathway in human airway smooth muscle cells.)
36. LYN leads to CSF2RB {Ub} (IL-5 stimulation leads to association of Lyn with IL-5 receptor beta subunit and subsequent phosphorylation in human eosinophils.; IL-5 stimulation leads to binding of Lyn with the GM-CSF/IL-3/IL-5 receptor common beta chain in eosinophils.)
37. LYN leads to LYN
38. LYN leads to SYK {P}

Genes and proteins (40): STAT5B, STAT5A, RPS6KB1, MAPK3, AKT1, HRAS, PIK3R2, BTK, PIK3R1, RPS6KA1, JAK1, GSK3A, GSK3B, PIK3CG, JAK2, LYN, SPRED1, PTPN11, ELK1, MAP2K2, SHC1, IL2, JUN, BCL2, RPS6, FOS, MAPT, SOS1, RAF1, MAP2K1, IL5RA, CSF2RB, STAT3, MAPK1, FOXO3, STAT1, GRB2, RPS6KB2, SYK, MYC

This is the pathway: IL-5 signaling pathway
Organism: Bos taurus. WikiPathways WP968.
This pathway was inferred from Homo sapiens pathway WP127 with a 95.0% conversion rate.
Classified as: interleukin-5 signaling pathway; Interleukin mediated signaling pathway

Interleukin 5 (IL-5) ligand belongs to the cytokine superfamily. IL-5 is a glycoprotein which belongs to the cytokine superfamily. It possesses the four helical bundle motifs that is conserved among several hematopoietic cytokines. IL-5 plays an important role in the proliferation and differentiation of eosinophils. IL-5 induces terminal maturation of eosinophils, prolongs eosinophils survival by delaying apoptotic death, increases eosinophils adhesion to endothelial cells and enhances eosinophils effector function. IL-5 plays important roles in the pathogenesis of asthma, hypereosinophilic syndromes and eosinophil-dependent inflammatory diseases. IL-5 is produced by eosinophils, mast cells, Th2 cells, Tc2 cells and gamma delta T cells. IL-5 exerts influence on different biological activities by associating with the IL-5 receptor. This receptor is a heterodimeric complex consisting of an alpha chain-IL5RA and a beta chain, CSF2RB, which is shared between IL-5 receptor, IL-3 receptor and granulocyte macrophage colony stimulating factor receptor. Binding of IL-5 to the receptor complex results in the recruitment of adapter proteins including SHC1, GRB2 and SOS1. This leads to the activation of the Ras/Raf/MEK/ERK cascade. Subsequent activation of transcription factors including JUN and ELK-1 regulates the expression of genes involved in the control of cell growth and differentiation. IL-5 stimulation also resulted in the activation of PI3K/AKT/RPS6K pathway resulting in the phosphorylation of RPS6 and regulation of gene expression. JAK phosphorylation and activation is also brought about by IL-5, which in turn results in the activation and nuclear translocation of STAT proteins. The STAT transcription factors are responsible for the expression of early response genes and feedback inhibitor of JAK/STAT pathway. In addition, IL-5 is known to activate various tyrosine kinases such as LYN, BTK and SYK. The interactions and intersections between canonical and non-canonical IL-5 signaling systems are depicted in the pathway map.


Please access this pathway at NetSlim database.

If you use this pathway, please cite the following paper:
Kandasamy, K., Mohan, S. S., Raju, R., Keerthikumar, S., Kumar, G. S. S., Venugopal, A. K., Telikicherla, D., Navarro, J. D., Mathivanan, S., Pecquet, C., Gollapudi, S. K., Tattikota, S. G., Mohan, S., Padhukasahasram, H., Subbannayya, Y., Goel, R., Jacob, H. K. C., Zhong, J., Sekhar, R., Nanjappa, V., Balakrishnan, L., Subbaiah, R., Ramachandra, Y. L., Rahiman, B. A., Prasad, T. S. K., Lin, J., Houtman, J. C. D., Desiderio, S., Renauld, J., Constantinescu, S. N., Ohara, O., Hirano, T., Kubo, M., Singh, S., Khatri, P., Draghici, S., Bader, G. D., Sander, C., Leonard, W. J. and Pandey, A. (2010). NetPath: A public resource of curated signal transduction pathways.  Genome Biology . 11:R3.

Diagram labels: IL-5 Signaling Pathway; LEGEND; Protein; mRNA; Enzyme Complex; Protein - protein dissociation; Leads to through unknown mechanism; Negative regulation of gene expression; Auto catalysis; Demethylation; Palmitoylation; Proteolytic cleavage; Induced catalysis; Induced activation; Small molecule; Molecule; Translocation; Plasma membrane; Cytoplasm; Extracellular; Endosome; Endoplasmic reticulum; Golgi apparatus; Mitochondrion; Nucleus
References:
- Kandasamy K et al. (2010) NetPath: a public resource of curated signal transduction pathways. Genome Biol. PMID 20067622